Organism: Homo sapiens
Source: CollecTRI
Content: signed transcription factor to target gene interactions collected from curated and text-mined resources

Targets with no sign in the literature, counted as activated by default (1):
- SHC1 (SHC adaptor protein 1): ExTRI; PMID 20185820

Transcription factor: GATAD2B (GATA zinc finger domain containing 2B)
